# (GlcNAc)2 (Man)1 (Ser/Thr)1
KEGG glycan G13028

[Properties]
Mass: 568.5 (Ser/Thr)
Composition: (GlcNAc)2 (Man)1 (Ser/Thr)1

[Pathways]
Mannose type O-glycan biosynthesis (map00515)
Metabolic pathways (map01100)

[Cross-references]
GlyTouCan: G56868BH
JCGGDB: JCGG-STR021055
